A KEGG ortholog group

This ortholog is pyrroloquinoline quinone biosynthesis protein B.
KEGG ortholog K06136
Symbol: pqqB
